Caption: RsaE accumulation downregulates specific metabolic pathways. The metabolic charts are adapted from the Kegg database (). Enzymes corresponding to downregulated genes by RsaE are indicated by square boxes highlighted in grey [FolD [SA0915] indicated on the figure was not found in this study, but was previously reported ()]; metabolites are shown as open circles; biochemical reactions that are demonstrated or predicted in N315 by arrows, respectively. The outer pathway is the TCA cycle. The inner pathway is the THF biosynthesis pathway. In certain organisms, these two pathways are connected via the glyoxylate shunt, which leads to a modified version of the TCA cycle that bypasses certain steps. However, connecting enzymes in N315 are not yet known.
Paper: Experimental discovery of small RNAs in Staphylococcus aureus reveals a riboregulator of central metabolism. Chantal Bohn, et al. Nucleic Acids Res. 2010 Oct;38(19):6620-6636. PMC2965222, F3
Pathway figure: RsaE accumulation downregulates specific metabolic pathways
